A mathematical model

Component population_pharmacodynamics_model
  values: S0 = 30 units, alpha = 0.0164 units per day, epsilon = 16 units
  S = S0 + alpha * time + ADAS_Cog_p + PD_CeA + epsilon
Component placebo_response_model
  values: beta_P = -3 units, t_half_el_p = 7 day, t_half_eq_p = 6 day
  ADAS_Cog_p = beta_P * Keq_p / (Keq_p - Kel_p) * (exp((-Kel_p) * time) - exp((-Keq_p) * time))
  Keq_p = ln(2) / t_half_eq_p
  Kel_p = ln(2) / t_half_el_p
Component pharmacokinetic_model
  values: smk = 1, age = 40 year
  CL = 94.5 * exp((-0.0135) * (age - 40)) * smk
Component drop_out_model
  Sv = exp((-0.00145) * time)
Component drug_response_model
  values: beta_a = -0.047 units ml per ng, CeA = 25 ng per ml
  PD_CeA = beta_a * CeA
Component dummy_ode
  values: dummy = 0.2
  d(dummy)/dtime = 0.5 + 0.6

This is Application of clinical trial simulation to compare proof-of-concept study designs for drugs with a slow onset of effect; an example in Alzheimer's disease (CellML model).

Publication: PMID 16906456

This CellML model represents version A of the published model (Table 1.A vPFK regulation by ATP-AMP concentrations) and runs in both PCEnv and COR to replicate the published results (Figure 2A). The units have been checked and they are consistent. We'd like to thank the original model author Mathieu Cloutier for his time spent curating the CellML model to get it matching the published model.
ABSTRACT: OBJECTIVE: Clinical trial simulation (CTS) was used to select a robust design to test the hypothesis that a new treatment was effective for Alzheimer's disease (AD). Typically, a parallel group, placebo controlled, 12-week trial in 200-400 AD patients would be used to establish drug effect relative to placebo (i.e., Ho: Drug Effect = 0). We evaluated if a crossover design would allow smaller and shorter duration trials. MATERIALS AND METHODS: A family of plausible drug and disease models describing the time course of the AD assessment scale (ADAS-Cog) was developed based on Phase I data and literature reports of other treatments for AD. The models included pharmacokinetic, pharmacodynamic, disease progression, and placebo components. Eight alternative trial designs were explored via simulation. One hundred replicates of each combination of drug and disease model and trial design were simulated. A 'positive trial' reflecting drug activity was declared considering both a dose trend test (p less than 0.05) and pair-wise comparisons to placebo (p less than 0.025). RESULTS: A 4 x 4 Latin Square design was predicted to have at least 80% power to detect activity across a range of drug and disease models. The trial design was subsequently implemented and the trial was completed. Based on the results of the actual trial, a conclusive decision about further development was taken. The crossover design provided enhanced power over a parallel group design due to the lower residual variability. CONCLUSION: CTS aided the decision to use a more efficient proof of concept trial design, leading to savings of up to US 4 M dollars in direct costs and a firm decision 8-12 months earlier than a 12-week parallel group trial.
The original paper reference is cited below:
Application of clinical trial simulation to compare proof-of-concept study designs for drugs with a slow onset of effect; an example in Alzheimer's disease, Peter Lockwood, Wayne Ewy, David Hermann and Nick Holford, 2006, Pharmaceutical Research, 23, (9), 2050-2059. PubMed ID: 16906456